# PTPRZ1
Organism: Homo sapiens
Modification: phosphorylation
Protein name: Receptor-type tyrosine-protein phosphatase zeta

Substrates and sites (the sources may list a subunit or partner of the modifying enzyme):
1. ARHGAP35: Tyr1105 [SIGNOR; PMID 16513268]